Type: small molecule
Organism: Homo sapiens

Curated causal relations that act on it:
1. Trifunctional enzyme (complex: HADHA, HADHB) up-regulates the quantity of [this small molecule] by chemical modification.
  Evidence (PMID 30850536; Homo sapiens): Membrane-bound mitochondrial trifunctional protein (TFP) catalyzes β-oxidation of long chain fatty acyl-CoAs, employing 2-enoyl-CoA hydratase (ECH), 3- hydroxyl-CoA dehydrogenase (HAD), and 3-ketothiolase (KT) activities consecutively.
2. (E)-hexadec-2-enoyl-CoA(4-) (small molecule) up-regulates the quantity of [this small molecule] as its precursor.
  Evidence (PMID 30850536; Homo sapiens): Membrane-bound mitochondrial trifunctional protein (TFP) catalyzes β-oxidation of long chain fatty acyl-CoAs, employing 2-enoyl-CoA hydratase (ECH), 3- hydroxyl-CoA dehydrogenase (HAD), and 3-ketothiolase (KT) activities consecutively.
3. Trifunctional enzyme (complex: HADHA, HADHB) down-regulates the quantity of [this small molecule] by chemical modification.
  Evidence (PMID 29551309; Homo sapiens): The second step in the β-oxidation of fatty acids is the hydration of the trans-double bond to generate a 3-l-hydroxyacyl-coA ester, catalyzed by enoyl-coA hydratase. In the third step, 3-l-hydroxyacyl-coA dehydrogenase catalyzes the oxidation of the 3-l-hydroxyacyl-coA ester to a 3-ketoacyl-coA intermediate while NADH is generated from NAD+. The fourth and final step is the thiolytic cleavage of the chain by a ketothiolase, generating acetyl-coA and a fatty-acyl-coA two carbon atoms shorter. This shortened acyl-coA ester may start again the oxidation cycle. (Fig. 3) In humans, a single enzyme catalyzes the three last steps in the β-oxidation of long-chain fatty acids, the mitochondrial trifunctional protein (MTP) complex

Regulated entity: (S)-3-hydroxypalmitoyl-CoA
Identifier: CHEBI:27402